Possible Homo sapiens genes, matched automatically to the figure's text: GRB2, PTEN, MTOR, BAD, CCND1

Caption: Postulated interaction between enzastaurin and erlotinib in the EGFR pathway. Upon stimulation several downstream pathways such as the PI3K/AKT and RAS pathway are activated. These pathways are involved in the regulation of cell survival, proliferation and apoptosis. The EGFR signaling pathway can be inhibited by erlotinib, which blocks EGFR autophosphorylation, a critical process for the kinase activation, leading to increased apoptosis and decreased cell proliferation.
Paper: Molecular mechanism underlying the pharmacological interactions of the protein kinase C-β inhibitor enzastaurin and erlotinib in non-small cell lung cancer cells. Nele Van Der Steen, et al. Am J Cancer Res. 2017;7(4):816-830. PMC5411790, F1
Pathway figure: Postulated interaction between enzastaurin and erlotinib in the EGFR pathway
